MNXR175808: RXN-10691.c

Reaction: CPD-10359 + CPD-10414 = PA-N
Mass and charge balanced.
Compounds:
- CPD-10359 (MNXM726729; seedM:cpd22650), C15H5O2*9, charge 0, SMILES [*]C1=C([*])C([*])=C([C@H]2OC3=C([*])C([*])=C([*])C([*])=C3C[C@@H]2O)C([*])=C1[*]
- CPD-10414 (MNXM729120; seedM:cpd22673), C15H5O2*9, charge 0, SMILES [*]C1=C([*])C([*])=C([C@H]2OC3=C([*])C([*])=C([*])C([*])=C3C[C@H]2O)C([*])=C1[*]
- PA-N (MNXM740238; seedM:cpd27774), C30H10O4*16, charge 0, SMILES [*]C1=CC2=C(C([*])=C1[*])C(C1=C([*])C([*])=C([*])C3=C1OC(C1=C([*])C([*])=C([*])C([*])=C1[*])C(O)C3)C(O)C(C1=C([*])C([*])=C([*])C([*])=C1[*])O2

The same reaction in each source database:
- ModelSEED rxn21046 (RXN-10691.c): CPD-10359 + CPD-10414 = 2 H+ + PA-N
